Curated chemical-gene interactions, Comparative Toxicogenomics Database
Organism: organism not stated

The compound results in decreased activity of protein:
- ACHE (PMID 21251949)

Compound: phosalone (MeSH C003117)
